Pathway figure: Schematic depicting the PI3K-Akt-mTOR signaling involved in regulating rotavirus replication
Paper: PI3K-Akt-mTOR axis sustains rotavirus infection via the 4E-BP1 mediated autophagy pathway and represents an antiviral target. Yuebang Yin, et al. Virulence. 2018;9(1):83-98. PMC5955461, F8
Candidate Homo sapiens genes, from OCR of the figure and alias matching: ANGPT1, ANGPT2, ANGPT4, AREG, BDNF, CSF1, EFNA1, EFNA2, EFNA3, EFNA4, EFNA5, EGF, EREG, FGF1, FGF10, FGF16, FGF17, FGF18, FGF19, FGF2, FGF20, FGF21, FGF22, FGF23, FGF3, FGF4, FGF5, FGF6, FGF7, FGF8, FGF9, FLT3LG, HGF, IGF1, IGF2, INS, KITLG, NGF, NTF3, NTF4, PDGFA, PDGFB, PDGFC, PDGFD, PGF, TGFA, VEGFA, VEGFB, VEGFC, VEGFD, PIK3CA, PIK3CB, PIK3CD, PIK3CG, PIK3R3, PIK3R4, PIK3R5, PIK3R6, PIK3R1, PIK3R2, AKT1, AKT2, AKT3, MTOR, EIF4E, EIF4E2, EIF4E3, RPS6KB1, RPS6KB2, EIF4EBP1

Caption: Schematic depicting the PI3K-Akt-mTOR signaling involved in regulating rotavirus replication. Pharmaceutical blocking PI3K-Akt-mTOR pathway inhibits phosphorylation and activation of its downstream targets including p70S6K and 4E-BP1. 4E-BP1 mediates inhibition of mTOR on autophagy machinery via 4E-BP1. Autophagy itself exerts anti-rotavirus effect.
